MNXR176630: RXN-13225.c

Reaction: 3 S-adenosyl-L-homocysteine + 3 H(+) + NNN-trimethyl-terminal-XPK = 3 S-adenosyl-L-methionine + N-terminal-XPK
Mass and charge balanced.
Compounds:
- S-adenosyl-L-homocysteine (MNXM1102167; chebi:57856), C14H20N6O5S, charge 0, SMILES NC1=NC=NC2=C1N=CN2[C@@H]1O[C@H](CSCC[C@H]([NH3+])C(=O)[O-])[C@@H](O)[C@H]1O
- H(+) (MNXM1; mnx:PROTON), H, charge 1, SMILES [H+]
- NNN-trimethyl-terminal-XPK (MNXM588132; seedM:cpd27661), C17H32N4O3*2, charge 2, SMILES [*]C[C@@H](C(=O)N1CCC[C@H]1C(=O)N[C@@H](CCCC[NH3+])C([*])=O)[N+](C)(C)C
- S-adenosyl-L-methionine (MNXM1363767; chebi:59789), C15H23N6O5S, charge 1, SMILES C[S+](CC[C@H]([NH3+])C(=O)[O-])C[C@H]1O[C@@H](N2C=NC3=C2N=CN=C3N)[C@H](O)[C@@H]1O
- N-terminal-XPK (MNXM729206; seedM:cpd27620), C14H26N4O3*2, charge 2, SMILES [*]C[C@H]([NH3+])C(=O)N1CCC[C@H]1C(=O)N[C@@H](CCCC[NH3+])C([*])=O
EC numbers: 2.1.1.244 (protein N-terminal methyltransferase)

The same reaction in each source database:
- ModelSEED rxn23481 (RXN-13225.c): 3 S-Adenosyl-L-methionine + N-terminal-XPK = 3 S-Adenosyl-homocysteine + 3 H+ + NNN-trimethyl-terminal-XPK
